MNXR157314: Fatty Acid Beta Oxidation (C10:1->C10:2), Mitochondrial

Reaction: (2E,4E)-decadienoyl-CoA + FADH2 + 2 H(+) = (4E)-decenoyl-CoA(4-) + FAD
Mass and charge balanced.

The same reaction in each source database:
- BiGG FAOXC101C102m (Fatty Acid Beta Oxidation (C10:1->C10:2), Mitochondrial): Flavin adenine dinucleotide reduced + 2,4-Decadienoyl Coenzyme A = Flavin adenine dinucleotide oxidized + 4-Decenoyl Coenzyme A
- BiGG RE1519X: Flavin adenine dinucleotide reduced + 2,4-Decadienoyl Coenzyme A = Flavin adenine dinucleotide oxidized + 4-Decenoyl Coenzyme A
- VMH FAOXTC101TC102m: Flavin adenine dinucleotide oxidized + trans4decenoylcoa => Flavin adenine dinucleotide reduced + cis2trans4decadienoylcoa
